dynein light chain Tctex-type 4
KEGG ortholog K25420
Symbol: DYNLT4, TCTEX1D4

[Pathways]
* Motor proteins (map04814)

[Functional classification]
* KEGG Orthology (KO) > Brite Hierarchies > Protein families: signaling and cellular processes > Cilium and associated proteins
* KEGG Orthology (KO) > Brite Hierarchies > Protein families: signaling and cellular processes > Cytoskeleton proteins
* Cilium and associated proteins > Motile cilia and associated proteins > Dynein arm
* Cytoskeleton proteins > Eukaryotic cytoskeleton proteins > Microtubules > Tubulin-binding proteins > Dyneins

[Genes in model organisms]
* Homo sapiens (human): DYNLT4
* Mus musculus (house mouse): Dynlt4
* Rattus norvegicus (rat): Dynlt4
* Danio rerio (zebrafish): dynlt4

[References]
* Meng Q et al. Identification of Tctex2beta, a novel dynein light chain family member that interacts with different transforming growth factor-beta receptors. J Biol Chem 281:37069-80 (2006) doi:10.1074/jbc.M608614200
